# NtcA regulon

Organism: Synechococcus sp. WH 8102
Source: RegPrecise 3
Regulator type: Transcription factor
Regulation mode: activator
Size: 10 genes in 4 operons
Method: comparative genomics reconstruction; positions are relative to the first gene's start codon

Regulated operons:
- amt1. Site: TGTATCAATTAACACA at -100 (score 4.2). Genes: amt1 (SYNW0253): ammonium transporter.
- SYNPCC7002_A1954. Site: TGTAACTTTGGTTGCA at -143 (score 4.1). Genes: SYNPCC7002_A1954 (SYNW0246): putative two-component sensor histidine kinase.
- cynA-cynB-cynD. Sites: TGTAGCAAGTGAGACA at -103 (score 4.1); AGTATCACCTGATACA at -66 (score 4.5). Genes: cynA (SYNW2487): cyanate ABC transporter, substrate binding protein; cynB (SYNW2486): cyanate ABC transporter, permease protein; cynD (SYNW2485): cyanate ABC transporter, ATP-binding protein.
- urtA-urtB-urtC-urtD-urtE. Site: TGTTGCAACAGCTACC at -118 (score 4). Genes: urtA (SYNW2442): Urea ABC transporter, substrate-binding protein; urtB (SYNW2441): Urea ABC transporter, permease protein 1; urtC (SYNW2440): Urea ABC transporter, permease protein 2; urtD (SYNW2439): Urea ABC transporter, ATP-binding protein 1; urtE (SYNW2438): Urea ABC transporter, ATP-binding protein 2.

Biological process: Nitrogen assimilation
Effector: 2-oxoglutarate
Regulator family: CRP
Regulator locus tag: SYNW0275
Regulog: NtcA - Cyanobacteria
